Oxidative phosphorylation in Pelomedusa subrufa (African side-necked turtle)

Class: Energy metabolism

Member: Cytochrome c oxidase subunit 1, gene MT-CO1, UniProt O79672, EC 7.1.1.9
  4 Fe(II)-[cytochrome c] + O2 + 8 H(+)(in) => 4 Fe(III)-[cytochrome c] + 2 H2O + 4 H(+)(out) [RHEA:11436]
  Cofactors: heme, Cu cation
  Location: Mitochondrion inner membrane; Multi-pass membrane protein
  Function: Component of the cytochrome c oxidase, the last enzyme in the mitochondrial electron transport chain which drives oxidative phosphorylation. The respiratory chain contains 3 multisubunit complexes succinate dehydrogenase (complex II, CII), ubiquinol-cytochrome c oxidoreductase (cytochrome b-c1 complex, complex III, CIII) and cytochrome c oxidase (complex IV, CIV), that cooperate to transfer electrons derived from NADH and succinate to molecular oxygen, creating an electrochemical gradient over the inner membrane that drives transmembrane transport and the ATP synthase. Cytochrome c oxidase is the component of the respiratory chain that catalyzes the reduction of oxygen to water. Electrons originating from reduced cytochrome c in the intermembrane space (IMS) are transferred via the dinuclear copper A center (CU(A)) of subunit 2 and heme A of subunit 1 to the active site in subunit 1, a binuclear center (BNC) formed by heme A3 and copper B (CU(B)). The BNC reduces molecular oxygen to 2 water molecules using 4 electrons from cytochrome c in the IMS and 4 protons from the mitochondrial matrix.
  Evidence for the pathway: by similarity
